Curated chemical-gene interactions, Comparative Toxicogenomics Database
Organism: Rattus norvegicus

The compound results in decreased localization of protein:
- Igf1, Igf2 (PMID 9145794)

The compound results in increased expression of mRNA:
- Hmox1 (PMID 15368090)

The compound results in decreased activity of protein:
- Ins1 (PMID 2262933)

The compound results in decreased degradation of protein:
- Ins1 (PMID 2645939)

The compound results in increased phosphorylation of protein:
- Mapt (PMID 10737602)

The compound results in decreased phosphorylation of protein:
- Plcg1 (PMID 1325458)

The compound binds to protein:
- Slc25a4 (PMID 18667415)

Interactions in context:
- the compound inhibits the reaction [AGT protein binds to and results in increased localization of AGTR1A protein] (PMID 18267125)
- the compound inhibits the reaction [[AGT protein binds to and results in increased localization of AGTR1A protein] which results in increased expression of PTGS2 protein] (PMID 18267125)
- the compound inhibits the reaction [NCS1 protein promotes the reaction [Adenosine Triphosphate results in increased secretion of GH1 protein]] (PMID 12471042)
- [the compound results in decreased phosphorylation of PLCG1 protein] inhibits the reaction [PLCG1 protein binds to GRB2 protein] (PMID 9281317)
- Acetylcysteine inhibits the reaction [the compound results in increased expression of HMOX1 mRNA] (PMID 15368090)
- the compound inhibits the reaction [IGF1 protein results in increased uptake of 2-(methylamino)isobutyric acid] (PMID 1928324)
- Dimercaprol inhibits the reaction [the compound inhibits the reaction [INS protein results in decreased phosphorylation of SLC2A4 protein]] (PMID 8048502)
- the compound inhibits the reaction [INS protein affects the localization of SLC2A4 protein] (PMID 8048502)
- the compound inhibits the reaction [INS protein results in decreased phosphorylation of SLC2A4 protein] (PMID 8048502)
- Dithiothreitol affects the reaction [the compound results in decreased activity of INS1 protein] (PMID 2262933)
- the compound inhibits the reaction [INS1 protein results in increased transport of 3-O-Methylglucose] (PMID 2185640)
- the compound inhibits the reaction [INS1 protein results in increased transport of Glucose] (PMID 2185640)
- the compound inhibits the reaction [INS1 protein results in increased uptake of Deoxyglucose] (PMID 1847587)
- the compound inhibits the reaction [INS1 protein results in increased uptake of Glucose] (PMID 2645939)
- the compound inhibits the reaction [[Norepinephrine co-treated with Propranolol] results in increased phosphorylation of MAPK1 protein] (PMID 11880281)
- the compound inhibits the reaction [[Norepinephrine co-treated with Propranolol] results in increased phosphorylation of MAPK3 protein] (PMID 11880281)
- Staurosporine inhibits the reaction [the compound results in increased phosphorylation of MAPT protein] (PMID 10737602)
- the compound inhibits the reaction [POMC protein results in increased abundance of Corticosterone] (PMID 10518784)
- Bongkrekic Acid inhibits the reaction [the compound binds to SLC25A4 protein] (PMID 18667415)
- carboxyatractyloside inhibits the reaction [the compound binds to SLC25A4 protein] (PMID 18667415)
- the compound inhibits the reaction [TAC1 protein affects the localization of TACR1 protein] (PMID 7524481)
- the compound inhibits the reaction [Capsaicin results in increased activity of TRPV1 protein] (PMID 18172555)
- the compound inhibits the reaction [Lidocaine promotes the reaction [Capsaicin results in increased activity of TRPV1 protein]] (PMID 18172555)
- the compound inhibits the reaction [Lidocaine results in increased activity of TRPV1 protein] (PMID 18172555)
- Cyclosporine inhibits the reaction [[the compound co-treated with Calcium Chloride] results in decreased phosphorylation of UQCRFS1 protein] (PMID 16023995)
- [the compound co-treated with Calcium Chloride] results in decreased phosphorylation of UQCRFS1 protein (PMID 16023995)

Effects on cell and tissue processes:
- the compound inhibits the reaction [TNF protein results in increased potassium channel activity], in Kidney Tubules, Loop of Henle (PMID 30221721)
- the compound results in decreased potassium channel activity, in Kidney Tubules, Loop of Henle (PMID 30221721)
- Ursodeoxycholic Acid inhibits the reaction [the compound results in decreased regulation of mitochondrial membrane potential], in Mitochondria (PMID 9637713)

Compound: oxophenylarsine (MeSH C029341)
